A KEGG ortholog group

## Functional classification
- KEGG Orthology (KO) > Brite Hierarchies > Protein families: genetic information processing > Ribosome biogenesis
- KEGG Orthology (KO) > Brite Hierarchies > RNA family > Non-coding RNAs
- Ribosome biogenesis > Related small nucleolar RNAs > Box H/ACA snoRNAs > SnoRNAs act as guides for pseudouridynation
- Non-coding RNAs > Small non-coding RNA > Small nucleolar RNA

The ortholog described above: small nucleolar RNA SNORA40
KEGG ortholog K14926
Symbol: SNORA40, ACA40, SNR49

## Genes in model organisms
- Homo sapiens (human): SNORA40B, SNORA40C, 124900209, 124900228, 124900245, 124900246, 124900268, 124900298, 124900333, 124900400, 124900444, 124900462, 124900534, SNORA40
- Mus musculus (house mouse): AF357399, Gm22382, Gm57552, Gm22186, Gm24173, Gm57594, Gm23351, Gm26251, Gm25909, Gm23320, Gm57731, Gm22490
- Saccharomyces cerevisiae (budding yeast): SNR49
- Rattus norvegicus (rat): 120093474, 120094521, 120099514, 120100461, 120100462, 120100463, 120100464, 120102737, 120103349

## References
- Kiss AM et al. Human box H/ACA pseudouridylation guide RNA machinery. Mol Cell Biol 24:5797-807 (2004) doi:10.1128/MCB.24.13.5797-5807.2004
